Alternative pathway pathogen cell-bound C3 convertase complex C3bBbP
Organism: Mus musculus
Complex Portal accession: CPX-5896
Assembly: Heteropentamer

A serine-type endopeptidase complex of the alternative pathway of complement activation of the innate immune system. Cleaves Complement C3 precurser (P01027) into anaphylatoxin C3A (P01027-PRO_0000005920) and nascent convertase core-component C3b (CPX-988). Only occurs bound to pathogen cells and binds to target cells via its reactive thioester moiety. Properdin-binding stablises C3bBb convertase (CPX-5894) and prevents its inactivation by Factor H (P06909).

Properties: The alternative pathway is continuously activated at a low level. C3 precursor is first processed by the removal of 4 Arg residues and spontaneous hydrolysis due to the breakdown of the internal thioester bond forms C3(H2O) (disulfide bonded P01027-PRO_0000005919 & P01027-PRO_0000005918). C3(H2O) subsequently binds factor B that is cleaved by Factor D (P03953) into 2 fragments: CFBa and CFBb. CFBb, a serine protease, then combines with complement factor C3(H2O) or C3b to generate the C3 or C5 convertases. Proteolytic cleavage of C3 to C3b is accompanied by large conformational changes that result in the exposure of cryptic binding sites required for convertase assembly and regulation. This includes a significant movement of the thioester-bond-containing domain through which C3b attaches to target surfaces.

Gene Ontology: positive regulation of opsonization (GO:1903028); complement activation (GO:0006956); positive regulation of immune response (GO:0050778); serine-type endopeptidase activity (GO:0004252); cytoplasmic side of Golgi membrane (GO:0098548)

Components:
the complex Alternative pathway C3 convertase complex C3bBb (CPX-5894), 5 copies
Cfp (Properdin, UniProt P11680), 2 copies

All protein subunits: C3, Cfb, Cfp
EC: 3.4.21.47
Evidence: biological system reconstruction evidence based on inference from background scientific knowledge used in manual assertion (ECO:0005547)
References: PMID 26489954, PMID 27782331, PMID 27031863, PMID 2909614, PMID 16301317, PMID 23901101